F-amidine
organism not stated, Comparative Toxicogenomics Database, MeSH C509292

F-amidine results in decreased activity of protein:
- PADI4 (PMID 21882827)
